Reaction: 3 FMNH2 + 4 H(+) + 4 O2 + 2 L-arginine = 2 nitric oxide + 3 FMN + 2 L-citrulline + 4 H2O
Mass and charge balanced.

The same reaction in each source database:
- MetaCyc: 2 L-arginine + 3 a reduced flavodoxin + 4 dioxygen => 2 L-citrulline + 2 nitric oxide + 3 an oxidized flavodoxin + 4 H2O + 2 H+

Names: nitric-oxide synthase (flavodoxin)
EC numbers: 1.14.14.47 (nitric-oxide synthase (flavodoxin))
Source identifiers: MetaCyc RXN-13568
MetaNetX MNXR191553
